SLC40A1 (solute carrier family 40 member 1)
Homo sapiens, PhosphoSitePlus regulatory sites

Protein type: Membrane protein, integral; Membrane protein, multi-pass; Transporter; Transporter, SLC family
UniProt: Q9NP59

Modified sites with a known effect (5):
- Y20 phosphorylation: CCGSLADyLTSAKFL | domain TM | function: receptor internalization, inhibited | note: regulates internalization partially but not hepcidin mediated internalization | PMID 22682226
- K240 sumoylation: LAVKAGLkEEETELK | function: sumoylation; ubiquitination; intracellular localization | note: Sumoylation of K240E mutation impedes Fpn trafficking and is diffused throughout the cytoplasm, and affects iron homeostasis. | PMID 33490642
- Y302 phosphorylation: FRDGWVSyYNQPVFL | domain FPN1; TM | function: receptor internalization, inhibited | note: regulates internalization partially but not hepcidin mediated internalization | PMID 22682226
- Y303 phosphorylation: RDGWVSYyNQPVFLA | domain FPN1; TM | function: receptor internalization, inhibited | note: regulates internalization partially but not hepcidin mediated internalization | PMID 22682226
- Y538 phosphorylation: VAMGHIMyFRFAQNT | domain TM | function: receptor internalization, inhibited | note: regulates internalization partially but not hepcidin mediated internalization | PMID 22682226
